Reaction: L histidinylhistidine (MNXM1093181) + H2O (WATER) = 2 L-histidine (MNXM1107769)
Not balanced or not checked.

The same reaction in each source database:
- BiGG: 2 L-Histidine = H2O H2O + L histidinylhistidine

Names: Aminopeptidase His His

Source identifiers: BiGG AMPTASEHH
MetaNetX MNXR154669
